Organism: Methanococcus vannielii (strain ATCC 35089 / DSM 1224 / JCM 13029 / OCM 148 / SB)

Member: 7,8-didemethyl-8-hydroxy-5-deazariboflavin synthase, gene cofG (Mevan_0044), UniProt A6UN87, EC 4.3.1.32
  5-amino-5-(4-hydroxybenzyl)-6-(D-ribitylimino)-5,6-dihydrouracil + S-adenosyl-L-methionine = 7,8-didemethyl-8-hydroxy-5-deazariboflavin + 5'-deoxyadenosine + L-methionine + NH4(+) + H(+) [RHEA:55204]
  Cofactors: [4Fe-4S] cluster
  Function: Catalyzes the radical-mediated synthesis of 7,8-didemethyl-8-hydroxy-5-deazariboflavin from 5-amino-5-(4-hydroxybenzyl)-6-(D-ribitylimino)-5,6-dihydrouracil.
  Evidence for the pathway: by sequence model
Member: 5-amino-6-(D-ribitylamino)uracil--L-tyrosine 4-hydroxyphenyl transferase, gene cofH (Mevan_1071), UniProt A6UR49, EC 2.5.1.147
  5-amino-6-(D-ribitylamino)uracil + L-tyrosine + S-adenosyl-L-methionine = 5-amino-5-(4-hydroxybenzyl)-6-(D-ribitylimino)-5,6-dihydrouracil + 2-iminoacetate + 5'-deoxyadenosine + L-methionine + H(+) [RHEA:55200]
  Cofactors: [4Fe-4S] cluster
  Function: Catalyzes the radical-mediated synthesis of 5-amino-5-(4-hydroxybenzyl)-6-(D-ribitylimino)-5,6-dihydrouracil from 5-amino-6-(D-ribitylamino)uracil and L-tyrosine.
  Evidence for the pathway: by sequence model

Pathway: coenzyme F0 biosynthesis (cofactor biosynthesis) in Methanococcus vannielii (strain ATCC 35089 / DSM 1224 / JCM 13029 / OCM 148 / SB).
